Curated chemical-gene interactions, Comparative Toxicogenomics Database
Organism: Homo sapiens

The compound results in decreased activity of protein:
- KCNJ2, KCNJ4 (PMID 12598232)
- FXYD2 (PMID 11533133)
- KCNH1 (PMID 10896755)
- KCNJ15 (PMID 15328350)

The compound results in increased expression of protein:
- MMP14 (PMID 23804419)

The compound results in increased phosphorylation of protein:
- PTK2 (PMID 23804419)

Interactions in context:
- CACNA1B gene polymorphism affects the transport of the compound (PMID 11756491)
- CACNA1B protein results in increased transport of the compound (PMID 11007869, 11756491, 14559144)
- Cadmium Chloride inhibits the reaction [CACNA1B protein results in increased transport of the compound] (PMID 14559144)
- [GNB1 protein binds to GNG2 protein] inhibits the reaction [CACNA1B protein results in increased transport of the compound] (PMID 11007869)
- [GNB1 protein binds to GNG3 protein] inhibits the reaction [CACNA1B protein results in increased transport of the compound] (PMID 11007869)
- [GNB1 protein binds to GNGT1 protein] inhibits the reaction [CACNA1B protein results in increased transport of the compound] (PMID 11007869)
- [GNB2 protein binds to GNG2 protein] inhibits the reaction [CACNA1B protein results in increased transport of the compound] (PMID 11007869)
- [GNB2 protein binds to GNG3 protein] inhibits the reaction [CACNA1B protein results in increased transport of the compound] (PMID 11007869)
- [GNB2 protein binds to GNGT1 protein] inhibits the reaction [CACNA1B protein results in increased transport of the compound] (PMID 11007869)
- [GNB3 protein binds to GNG2 protein] inhibits the reaction [CACNA1B protein results in increased transport of the compound] (PMID 11007869)
- [GNB3 protein binds to GNG3 protein] inhibits the reaction [CACNA1B protein results in increased transport of the compound] (PMID 11007869)
- [GNB3 protein binds to GNGT1 protein] inhibits the reaction [CACNA1B protein results in increased transport of the compound] (PMID 11007869)
- [GNB4 protein binds to GNG2 protein] inhibits the reaction [CACNA1B protein results in increased transport of the compound] (PMID 11007869)
- [GNB4 protein binds to GNG3 protein] inhibits the reaction [CACNA1B protein results in increased transport of the compound] (PMID 11007869)
- [GNB4 protein binds to GNGT1 protein] inhibits the reaction [CACNA1B protein results in increased transport of the compound] (PMID 11007869)
- [GNB5 protein binds to GNG2 protein] inhibits the reaction [CACNA1B protein results in increased transport of the compound] (PMID 11007869)
- CACNA1E mRNA alternative form results in increased transport of the compound (PMID 11179973)
- CACNA1E protein affects the transport of the compound (PMID 15245474)
- CACNA1E protein results in increased transport of the compound (PMID 10669483)
- SNX 482 inhibits the reaction [CACNA1E mRNA alternative form results in increased transport of the compound] (PMID 11179973)
- CACNA1G mRNA alternative form results in increased transport of the compound (PMID 11179973)
- CACNA1G protein results in increased transport of the compound (PMID 12163980)
- Cerium inhibits the reaction [CACNA1G protein results in increased transport of the compound] (PMID 12163980)
- Erbium inhibits the reaction [CACNA1G protein results in increased transport of the compound] (PMID 12163980)
- Gadolinium inhibits the reaction [CACNA1G protein results in increased transport of the compound] (PMID 12163980)
- Holmium inhibits the reaction [CACNA1G protein results in increased transport of the compound] (PMID 12163980)
- Lanthanum inhibits the reaction [CACNA1G protein results in increased transport of the compound] (PMID 12163980)
- Neodymium inhibits the reaction [CACNA1G protein results in increased transport of the compound] (PMID 12163980)
- Scandium inhibits the reaction [CACNA1G protein results in increased transport of the compound] (PMID 12163980)
- Ytterbium inhibits the reaction [CACNA1G protein results in increased transport of the compound] (PMID 12163980)
- Yttrium inhibits the reaction [CACNA1G protein results in increased transport of the compound] (PMID 12163980)
- CACNA1H mRNA alternative form results in increased transport of the compound (PMID 11179973)
- CACNA1I mRNA alternative form results in increased transport of the compound (PMID 11179973)
- CACNA2D1 protein affects the transport of the compound (PMID 15245474)
- CACNB3 protein affects the transport of the compound (PMID 15245474)
- CACNB4 protein affects the transport of the compound (PMID 15245474)
- CACNG2 protein affects the transport of the compound (PMID 11313431)
- CACNG3 protein affects the transport of the compound (PMID 11313431)
- 1-Butanol affects the reaction [Acetylcholine promotes the reaction [[CHRNA2 protein binds to CHRNB4 protein] which results in increased transport of the compound]] (PMID 11821649)
- 1-Propanol promotes the reaction [Acetylcholine promotes the reaction [[CHRNA2 protein binds to CHRNB4 protein] which results in increased transport of the compound]] (PMID 11821649)
- 2-butanol affects the reaction [Acetylcholine promotes the reaction [[CHRNA2 protein binds to CHRNB4 protein] which results in increased transport of the compound]] (PMID 11821649)
- 2-Propanol promotes the reaction [Acetylcholine promotes the reaction [[CHRNA2 protein binds to CHRNB4 protein] which results in increased transport of the compound]] (PMID 11821649)
- Acetylcholine promotes the reaction [[CHRNA2 protein binds to CHRNB4 protein] which results in increased transport of the compound] (PMID 11821649)
- [CHRNA2 protein binds to CHRNB4 protein] which results in increased transport of the compound (PMID 11821649)
- crotonyl alcohol inhibits the reaction [Acetylcholine promotes the reaction [[CHRNA2 protein binds to CHRNB4 protein] which results in increased transport of the compound]] (PMID 11821649)
- isobutyl alcohol affects the reaction [Acetylcholine promotes the reaction [[CHRNA2 protein binds to CHRNB4 protein] which results in increased transport of the compound]] (PMID 11821649)
- n-pentanol inhibits the reaction [Acetylcholine promotes the reaction [[CHRNA2 protein binds to CHRNB4 protein] which results in increased transport of the compound]] (PMID 11821649)
- tert-Butyl Alcohol inhibits the reaction [Acetylcholine promotes the reaction [[CHRNA2 protein binds to CHRNB4 protein] which results in increased transport of the compound]] (PMID 11821649)
- F2 protein results in increased uptake of the compound (PMID 2125206)
- Nickel inhibits the reaction [F2 protein results in increased uptake of the compound] (PMID 2125206)
- the compound inhibits the reaction [F2RL1 protein results in increased transport of Chlorides] (PMID 11804840)
- F2RL1 protein affects the reaction [1-oleoyl-2-acetoyl-sn-glycerol results in increased transport of the compound] (PMID 16123040)
- the compound inhibits the reaction [KCNA10 protein results in increased transport of Potassium] (PMID 10836990)
- the compound results in decreased activity of [KCNQ1 protein binds to KCNE1 protein] (PMID 16909339)
- the compound binds to and results in decreased activity of KCNH3 protein (PMID 12193184)
- the compound inhibits the reaction [KCNJ12 protein results in increased transport of Potassium] (PMID 15958527)
- the compound inhibits the reaction [KCNJ14 protein results in increased transport of Potassium] (PMID 17347781)
- the compound inhibits the reaction [KCNJ2 protein results in increased transport of Potassium] (PMID 15958527, 17347781)
- the compound inhibits the reaction [KCNK18 protein results in increased transport of Potassium] (PMID 12754259)
- [Air Pollutants, Occupational results in increased abundance of the compound] which results in decreased expression of MIR30A mRNA (PMID 27506416)
- the compound inhibits the reaction [NPR3 protein affects the reaction [Enterotoxins affects the transport of Potassium]] (PMID 11889121)
- the compound inhibits the reaction [NPR3 protein affects the reaction [guanylin affects the transport of Potassium]] (PMID 11889121)
- P2RX7 protein affects the reaction [Adenosine Triphosphate results in increased transport of the compound] (PMID 11003599)
- the compound inhibits the reaction [SGK1 protein results in increased transport of Potassium] (PMID 12590200)
- the compound inhibits the reaction [SGK2 protein results in increased transport of Potassium] (PMID 12590200)
- the compound inhibits the reaction [SGK3 protein results in increased transport of Potassium] (PMID 12590200)
- [[Industrial Waste results in increased abundance of Trace Elements] which results in increased abundance of the compound] which affects the expression of SOD1 mRNA (PMID 34083740)
- 1-oleoyl-2-acetylglycerol promotes the reaction [TRPC3 protein results in increased transport of the compound] (PMID 11042129)
- TRPC3 protein results in increased transport of the compound (PMID 11042129)
- TRPC4 protein affects the reaction [Carbachol results in increased transport of the compound] (PMID 11830588)
- TRPC4 protein results in increased transport of the compound (PMID 11042129)
- TRPM6 protein affects the reaction [1-oleoyl-2-acetylglycerol results in increased transport of the compound] (PMID 11988098)
- TRPM6 protein affects the reaction [1-stearoyl-2-arachidonoylglycerol results in increased transport of the compound] (PMID 11988098)
- TRPV6 protein results in increased uptake of the compound (PMID 19996302, 21146870)
- UROD protein affects the abundance of the compound (PMID 16325539)

Effects on cell and tissue processes:
- the compound results in decreased bone development, in Fetus, Femur (PMID 30696509)
- [Particulate Matter results in increased abundance of the compound] which results in increased inflammatory response, in Lung (PMID 27586245)
- [Lanthanum results in decreased metal ion transport] which results in decreased uptake of the compound, in HEK293 Cells (PMID 28721440)
- [the compound results in increased negative regulation of membrane potential] which results in increased negative regulation of ion transmembrane transporter activity, in Astrocytes, Cells, Cultured (PMID 12485400)
- [[the compound results in increased negative regulation of membrane potential] which results in increased negative regulation of ion transmembrane transporter activity] which results in decreased uptake of 1-Methyl-4-phenylpyridinium, in Astrocytes, Cells, Cultured (PMID 12485400)
- the compound results in increased negative regulation of membrane potential, in Astrocytes, Cells, Cultured (PMID 12485400)
- [[Industrial Waste results in increased abundance of Trace Elements] which results in increased abundance of the compound] which results in decreased platelet formation, in Blood Platelets (PMID 34083740)
- the compound affects response to oxidative stress, in Urine (PMID 30529889)
- the compound results in increased vasoconstriction, in Umbilical Veins (PMID 37816450)
- Farnesol analog inhibits the reaction [the compound results in increased vasoconstriction], in Umbilical Veins (PMID 37816450)
- Nifedipine inhibits the reaction [the compound results in increased vasoconstriction], in Umbilical Veins (PMID 37816450)
- the compound promotes the reaction [Ouabain inhibits the reaction [Potassium Chloride results in increased vasodilation]], in Coronary Vessels (PMID 21076023)

Compound: Barium (MeSH D001464)
